Data on one enzyme class from the literature (BRENDA)
Reaction: GDP-alpha-D-rhamnose + NAD(P)+ = GDP-4-dehydro-alpha-D-rhamnose + NAD(P)H + H+

Kneidinger, B.; Graninger, M.; Adam, G.; Puchberger, M.; Kosma, P.; Zayni, S.; Messner, P. Identification of two GDP-6-deoxy-D-lyxo-4-hexulose reductases synthesizing GDP-D-rhamnose in Aneurinibacillus thermoaerophilus L420-91T (2001), J. Biol. Chem., 276, 5577-5583.
Organisms: Aneurinibacillus thermoaerophilus, Aneurinibacillus thermoaerophilus L420-91T
Natural substrates and products: GDP-6-deoxy-D-mannose + NAD(P)+ -> GDP-4-dehydro-6-deoxy-D-mannose + NAD(P)H [Aneurinibacillus thermoaerophilus]
Substrates and products: GDP-6-deoxy-D-lyxo-4-hexulose + NADH + H+ => GDP-alpha-D-rhamnose + NAD+ [Aneurinibacillus thermoaerophilus, Aneurinibacillus thermoaerophilus L420-91T]; GDP-6-deoxy-D-lyxo-4-hexulose + NADPH + H+ => GDP-alpha-D-rhamnose + NADP+ [Aneurinibacillus thermoaerophilus, Aneurinibacillus thermoaerophilus L420-91T]
Cofactors: NAD+ [Aneurinibacillus thermoaerophilus]; NADH [Aneurinibacillus thermoaerophilus]; NADP+ [Aneurinibacillus thermoaerophilus]; NADPH [Aneurinibacillus thermoaerophilus]
Subunits: x * 38100, SDS-PAGE [Aneurinibacillus thermoaerophilus]
Molecular weight: 38100 Da (x * 38100, SDS-PAGE) [Aneurinibacillus thermoaerophilus]
Cloning: overexpression in Escherichia coli [Aneurinibacillus thermoaerophilus]
Purification: recombinant enzyme [Aneurinibacillus thermoaerophilus]

Mäki, M.; Järvinen, N.; Räbinä, J.; Roos, C.; Maaheimo, H.; Mattila, P.; Renkonen, R. Functional expression of Pseudomonas aeruginosa GDP-4-keto-6-deoxy-D-mannose reductase which synthesizes GDP-rhamnose (2002), Eur. J. Biochem., 269, 593-601.
Organisms: Pseudomonas aeruginosa
Natural substrates and products: GDP-4-dehydro-6-deoxy-D-mannose + NADPH -> GDP-6-deoxy-D-mannose + NADP+; GDP-6-deoxy-D-mannose + NAD(P)+ -> GDP-4-dehydro-6-deoxy-D-mannose + NAD(P)H
Substrates and products: GDP-6-deoxy-D-lyxo-4-hexulose + NADH + H+ => GDP-alpha-D-rhamnose + NAD+; GDP-6-deoxy-D-lyxo-4-hexulose + NADPH + H+ => GDP-alpha-D-rhamnose + NADP+
Cofactors: NAD+; NADH; NADP+; NADPH
Subunits: x * 34000, recombinant FLAG-tagged enzyme; x * 34000, SDS-PAGE of FLAG-tagged recombinant enzyme, x * 33900, calculated
Molecular weight: 33900 Da (x * 34000, SDS-PAGE of FLAG-tagged recombinant enzyme, x * 33900, calculated); 34000 Da (x * 34000, recombinant FLAG-tagged enzyme); 34000 Da (x * 34000, SDS-PAGE of FLAG-tagged recombinant enzyme, x * 33900, calculated)
Cloning: expression in Saccharomyces cerevisiae
Application: synthesis (generating GDP-rhamnose for in vitro rhamnosylation of glycoproteins and glycopeptides); synthesis (the functional expression of the Pseudomonas aeruginosa enzyme in Saccharomyces cerevisiae will provide a tool for generating GDP-rhamnose for in vitro rhamnosylation of glycoprotein and glycopeptides); synthesis (generation of GDP-rhamnose by coexpression of enzyme with GDP-mannose-4,6-dehydratase in Saccharomyces cerevisiae)

Chin, Y.W.; Park, J.B.; Park, Y.C.; Kim, K.H.; Seo, J.H. Metabolic engineering of Corynebacterium glutamicum to produce GDP-L-fucose from glucose and mannose (2013), Bioprocess Biosyst. Eng., 36, 749-756.
Organisms: Pseudomonas aeruginosa
Natural substrates and products: GDP-4-dehydro-6-deoxy-D-mannose + NAD(P)H + H+ -> GDP-D-rhamnose + NAD(P)+
Cofactors: NAD(P)H
Function: metabolism (the enzyme consumes the immediate precursor to GDP-L-fucose to produce GDP-D-rhamnose, which might be a dead-end product in recombinant insect cells)
Variants: GDP-L-fucose biosynthesis in eukaryotic cells is reduced by expression of bacterial Rmd, which converts GDP-4-dehydro-6-deoxy-D-mannose to GDP-D-rhamnose, assessing a vector-based glycoengineering strategy for blocking glycoprotein fucosylation in insect cells, overview. N-glycan profiling by MALDI-TOF mass spectrometry
Cloning: gene rmd, constitutive recombinant overexpression in Spodoptera frugiperda Sf9 cells or in Trichoplusia ni High Five cells under the transcriptional control of the Autographa californica multicapsid nucleopolyhedrovirus (AcMNPV) immediate early 1 (ie1) promoter and via baculovirus transfection. Rmd to blocks the production of GDP-L-fucose and glycoprotein fucosylation because GDP-L-fucose is required as the donor substrate for this process

Peterson, N.; Anderson, T.; Wu, X.; Yoshino, T. In silico analysis of the fucosylation-associated genome of the human blood fluke Schistosoma mansoni: cloning and characterization of the enzymes involved in GDP-L-fucose synthesis and Golgi import (2013), Parasit. Vectors, 6, 201.
Organisms: no activity in Schistosoma mansoni

Enzyme: EC 1.1.1.281: GDP-4-dehydro-6-deoxy-D-mannose reductase.
Class: Oxidoreductases > Acting on the CH-OH group of donors > With NAD+ or NADP+ as acceptor
Synonyms: GDP-4-keto-6-deoxy-D-mannose reductase, GDP-4-keto-6-deoxy-D-mannose reductase (ambiguous), GDP-6-deoxy-D-lyxo-4-hexulose reductase, GDP-6-deoxy-D-mannose reductase, RMD
KEGG pathways: Amino sugar and nucleotide sugar metabolism; Fructose and mannose metabolism
MetaCyc pathways: GDP-D-rhamnose biosynthesis
Kneidinger 2001, Protein: rmd (Q6T1X6) (rmd (Q6T1X6): L420-91T) [Aneurinibacillus thermoaerophilus]; rmd (Q6T1X6) (L420-91T) [Aneurinibacillus thermoaerophilus L420-91T]
Kneidinger 2001, Names used: GDP-4-keto-6-deoxy-D-mannose reductase (ambiguous) [Aneurinibacillus thermoaerophilus]; GDP-6-deoxy-D-lyxo-4-hexulose reductase [Aneurinibacillus thermoaerophilus]; RMD [Aneurinibacillus thermoaerophilus]
Mäki 2002, Protein: expression in Saccharomyces cerevisiae
Chin 2013, Protein: rmd (Q9HTB6)
Chin 2013, Names used: GDP-6-deoxy-D-mannose reductase; RMD